Operon: manXYZ-yobD
Species: Escherichia coli K-12 MG1655
Database: RegulonDB 14.5
Location: 1902048-1905259, forward strand
Promoter sequences: the transcription start is the capital letter

Genes in order:
1. manX (b1817): mannose-specific PTS enzyme IIAB component
2. manY (b1818): mannose-specific PTS enzyme IIC component
3. manZ (b1819): mannose-specific PTS enzyme IID component
4. yobD (b1820): DUF986 domain-containing inner membrane protein YobD

Transcription units:
- yobD. Weak evidence.
- manX, manY, manZ, yobD; activated by [2Fe-2S] cluster. Weak evidence, PMID 37026477.
- manX, manY, manZ, from promoter manXp (sigma70), start -115 from manX, sequence gaaagttaaattacggatcttcatcacataaaataattttttcgatatctaaaataaatcGcgaaacgcaggggtttttgg; activated by CRP-cyclic-AMP, Cra-β-D-fructofuranose 1-phosphate; repressed by Cra, NagC, Mlc, SgrS. Unrated evidence, PMID 1848637, 7791215, 9484892.
